Caption: The canonical Wnt signaling pathway. (Left) In the absence of Wnt binding, β-catenin is sequestered in the cytoplasm by Axin and adenomous polyposis coli (APC). In this ‘destruction complex’, β-catenin is phosphorylated by serine/threonine kinases casein kinase (CK) and glycogen synthase kinase (GSK)3β. Phosphorylated β-catenin is recognized by β-transducin repeat-containing protein (β-TRCP), targeted for ubiquitination and degraded by the proteasome pathway. In the absence of β-catenin, TCF family transcription factors bind co-repressors of the groucho family. (Right) Wnt proteins bind to a receptor complex consisting of a frizzled receptor (Fz) and LRP5 or LRP6. Wnt signals are transduced to the destruction complex via as yet unknown pathway involving Dishevelled (DSH). DSH may directly interact with Fz and LRP may interact with Axin. Signaling inhibits GSK3β activity and β-catenin degradation. Accumulated β-catenin translocates to the nucleus to activate gene transcription in conjunction with TCF/LEF. γ-Catenin (plakoglobin), a structural homolog of β-catenin, also binds TCF/LEF transcription factors but is believed to provide a weaker transcriptional activation domain compared to β-catenin. This figure is adapted from the article by Weerkamp and colleagues [].
Paper: The canonical Wnt signaling pathway plays an important role in lymphopoiesis and hematopoiesis. Frank J. T. Staal, et al. Eur J Immunol. ;38(7):1788-1794. PMC2556850, F1
Pathway figure: Canonical Wnt signaling pathway
